MNXR164959: reaction in the MetaNetX namespace

Reaction: a [histone H3] N6,N6-dimethyl-L-lysine-79 (MNXM1089752) + S-adenosyl-L-methionine (MNXM1363767) = a [histone H3] N6,N6,N6-trimethyl-L-lysine-79 (MNXM1089753) + S-adenosyl-L-homocysteine (MNXM1102167) + H(+) (MNXM1)
Mass and charge balanced.
Compounds:
- a [histone H3] N6,N6-dimethyl-L-lysine-79 (MNXM1089752; metacycM:Histone-H3-K79m2), C8H17N2O*2, charge 1, SMILES [*]N[C@@H](CCCC[NH+](C)C)C([*])=O
- S-adenosyl-L-methionine (MNXM1363767; chebi:59789), C15H23N6O5S, charge 1, SMILES C[S+](CC[C@H]([NH3+])C(=O)[O-])C[C@H]1O[C@@H](N2C=NC3=C2N=CN=C3N)[C@H](O)[C@@H]1O
- a [histone H3] N6,N6,N6-trimethyl-L-lysine-79 (MNXM1089753; metacycM:Histone-H3-K79m3), C9H19N2O*2, charge 1, SMILES [*]N[C@@H](CCCC[N+](C)(C)C)C([*])=O
- S-adenosyl-L-homocysteine (MNXM1102167; chebi:57856), C14H20N6O5S, charge 0, SMILES NC1=NC=NC2=C1N=CN2[C@@H]1O[C@H](CSCC[C@H]([NH3+])C(=O)[O-])[C@@H](O)[C@H]1O
- H(+) (MNXM1; mnx:PROTON), H, charge 1, SMILES [H+]

The same reaction in each source database:
- MetaCyc RXN-20614: S-adenosyl-L-methionine + a [histone H3] N6,N6-dimethyl-L-lysine-79 => S-adenosyl-L-homocysteine + a [histone H3] N6,N6,N6-trimethyl-L-lysine-79 + H+
